MNXR136219: isopentadecanoyl-phosphatidate cytidylyltransferase

Reaction: CTP + 1,2-diisopentadecanoyl-sn-glycerol 3-phosphate = diphosphate + CDP-1,2-diisopentadecanoylglycerol
Not balanced or not checked.
Compounds:
- CTP (MNXM1103718; chebi:37563), C9H12N3O14P3, charge -4, SMILES NC1=NC(=O)N([C@@H]2O[C@H](COP(=O)([O-])OP(=O)([O-])OP(=O)([O-])[O-])[C@@H](O)[C@H]2O)C=C1
- 1,2-diisopentadecanoyl-sn-glycerol 3-phosphate (MNXM6582; seedM:cpd15680)
- diphosphate (MNXM11; chebi:33019), HO7P2, charge -3, SMILES [H]OP(=O)([O-])OP(=O)([O-])[O-]
- CDP-1,2-diisopentadecanoylglycerol (MNXM8381; seedM:cpd15686)
EC numbers: 2.7.7.41 (phosphatidate cytidylyltransferase)

The same reaction in each source database:
- ModelSEED rxn10223 (isopentadecanoyl-phosphatidate cytidylyltransferase): CTP + 1,2-diisopentadecanoyl-sn-glycerol 3-phosphate = PPi + H+ + CDP-1,2-diisopentadecanoylglycerol
